MNXR118393: reaction in the MetaNetX namespace

Reaction: S-adenosyl-L-homocysteine (MNXM1102167) + H(+) (MNXM1) + eupatolitin (MNXM52964) = S-adenosyl-L-methionine (MNXM1363767) + patuletin (MNXM95527)
Mass and charge balanced.
Compounds:
- S-adenosyl-L-homocysteine (MNXM1102167; chebi:57856), C14H20N6O5S, charge 0, SMILES NC1=NC=NC2=C1N=CN2[C@@H]1O[C@H](CSCC[C@H]([NH3+])C(=O)[O-])[C@@H](O)[C@H]1O
- H(+) (MNXM1; mnx:PROTON), H, charge 1, SMILES [H+]
- eupatolitin (MNXM52964; chebi:81340), C17H14O8, charge 0, SMILES COC1=CC2=C(C(=O)C(O)=C(C3=CC(O)=C(O)C=C3)O2)C(O)=C1OC
- S-adenosyl-L-methionine (MNXM1363767; chebi:59789), C15H23N6O5S, charge 1, SMILES C[S+](CC[C@H]([NH3+])C(=O)[O-])C[C@H]1O[C@@H](N2C=NC3=C2N=CN=C3N)[C@H](O)[C@@H]1O
- patuletin (MNXM95527; chebi:75164), C16H12O8, charge 0, SMILES COC1=C(O)C2=C(C=C1O)OC(C1=CC=C(O)C(O)=C1)=C(O)C2=O
EC numbers: 2.1.1

The same reaction in each source database:
- MetaCyc RXN-13903: S-adenosyl-L-methionine + patuletin => eupatolitin + S-adenosyl-L-homocysteine + H+
- ModelSEED rxn44991: S-Adenosyl-L-methionine + Patuletin = S-Adenosyl-homocysteine + Eupatolitin
